Relations of Homo sapiens ZDHHC12 in Comparative Toxicogenomics Database, through Pathway Commons
Gene-to-gene relations here were derived automatically, often by joining two papers through a shared chemical. They need not mean that one gene acts on the other.

ZDHHC12 has its expression controlled by PPARA [PMID 19710929].
ZDHHC12 is affected by 2,2',4,4'-Tetrabromodiphenyl ether [PMID 19095052]; CGP 52608 [PMID 28238834]; N(alpha)-methyl-L-tryptophan [PMID 31054353]; all-trans-retinoic acid [PMID 33167477]; aristolochic acid A [PMID 33212167]; cisplatin [PMID 27392435]; copper(II) sulfate [PMID 19549813]; cyclosporin A [PMID 20106945, 25562108]; diallyl trisulfide [PMID 34995734]; diethylstilbestrol [PMID 36621641]; perfluorononanoic acid [PMID 32588087]; phenobarbital [PMID 19159669]; pirinixic acid [PMID 19710929]; sodium arsenite [PMID 34032870]; sunitinib [PMID 31533062]; tunicamycin [PMID 22378314].
ZDHHC12 is in a complex with RORA.